Organism: Pseudomonas aeruginosa PAO1
Location: Unknown
General function: RNA metabolic process, regulation of DNA-templated transcription, termination, DNA-templated transcription, termination, regulation of transcription, DNA-templated
Specific function: RNA binding

Protein: NusB protein (nusB, PA4052); also called ssyB